Organism: Homo sapiens
Source: CollecTRI
Content: signed transcription factor to target gene interactions collected from curated and text-mined resources

Activated targets (2):
- ADORA1 (adenosine A1 receptor): SIGNOR; PMID 21620140
- NAV2 (neuron navigator 2): SIGNOR; PMID 21620140

Repressed targets (6):
- CD44 (CD44 molecule (IN blood group)): SIGNOR; PMID 27477906
- EGFR (epidermal growth factor receptor): SIGNOR; PMID 27477906
- MMP1 (matrix metallopeptidase 1): SIGNOR; PMID 27477906
- MMP3 (matrix metallopeptidase 3): SIGNOR; PMID 27477906
- SNAI2 (snail family transcriptional repressor 2): SIGNOR; PMID 27477906
- VEGFA (vascular endothelial growth factor A): SIGNOR; PMID 27477906

Transcription factor: ZMYND8 (zinc finger MYND-type containing 8)
